# arachidonylcyclopropylamide
Type: synthetic organic

Targets:
1. CB1 receptor [Cnr1] (agonist, full agonist, selective; pKi 8.7; rat; PMID 10336536)
2. GPR18 [GPR18] (agonist; pEC50 4.9; human; PMID 21595653)